A KEGG ortholog group

[Reactions catalysed]
- Methanol + Co(I) corrinoid protein <=> Methyl-Co(III) corrinoid protein + H2O (R04384)
- Methanol + Coenzyme M <=> 2-(Methylthio)ethanesulfonate + H2O (R09098)

[Pathways]
- Methane metabolism (map00680)
- Metabolic pathways (map01100)
- Microbial metabolism in diverse environments (map01120)
- Carbon metabolism (map01200)

[Modules]
- Methanogenesis, methanol => methane (M00356)

[Functional classification]
- Enzymes > 2. Transferases > 2.1  Transferring one-carbon groups > 2.1.1  Methyltransferases > 2.1.1.90  methanol---corrinoid protein Co-methyltransferase

Name of this ortholog: methanol---5-hydroxybenzimidazolylcobamide Co-methyltransferase
KEGG ortholog K04480
Symbol: mtaB
EC: 2.1.1.90

[Cross-references]
- GO: 0047152

[References]
- Pritchett MA and Metcalf WW. Genetic, physiological and biochemical characterization of multiple methanol methyltransferase isozymes in Methanosarcina acetivorans C2A. Mol Microbiol 56:1183-94 (2005) doi:10.1111/j.1365-2958.2005.04616.x
